MNXR155717: 2,4-dienoyl-CoA reductase (NADPH) (8:3(2E,4Z,7Z))

Reaction: (2E,4Z,7Z)-octatrienoyl-CoA + NADPH = (3E,7Z)-octadienoyl-CoA + NADP(+)
Not balanced or not checked.

The same reaction in each source database:
- BiGG DECOAR83_2E4Z7Z_m (2,4-dienoyl-CoA reductase (NADPH) (8:3(2E,4Z,7Z))): Nicotinamide adenine dinucleotide phosphate + (3E,7Z)-octadienoyl-CoA = H+ + Nicotinamide adenine dinucleotide phosphate - reduced + (2E,4Z,7Z)-octatrienoyl-CoA
